YD9395.06C (Inositol polyphosphate multikinase, P07250), Saccharomyces cerevisiae S288c

Lipid metabolism enzyme curated in SwissLipids (SLP:000000958). Curated reactions: 1.

- 1,2-diacyl-sn-glycero-3-phospho-1D-myo-inositol-4,5-bisphosphate + ATP => 1,2-diacyl-sn-glycero-3-phospho-1D-myo-inositol-3,4,5-trisphosphate + H+ + ADP [RHEA:21293]